2,4-diaminopentanoate dehydrogenase
Rhea reaction RHEA:24196

Enzyme classification: EC 1.4.1.12, 2,4-diaminopentanoate dehydrogenase; EC 1.4.1.26, 2,4-diaminopentanoate dehydrogenase (NAD(+))
Equation: (2R,4S)-2,4-diaminopentanoate + NAD(+) + H2O = (2R)-2-amino-4-oxopentanoate + NH4(+) + NADH + H(+)
Left side:
- (2R,4S)-2,4-diaminopentanoate [(2R,4S)-2,4-diazaniumylpentanoate]: CHEBI:58697; formula C5H13N2O2, charge 1; SMILES C[C@H]([NH3+])C[C@@H]([NH3+])C(=O)[O-]
- NAD(+) [NAD(1−)]: CHEBI:57540; formula C21H26N7O14P2, charge -1; SMILES NC(=O)c1ccc[n+]([C@@H]2O[C@H](COP(=O)([O-])OP(=O)([O-])OC[C@H]3O[C@@H](n4cnc5c(N)ncnc54)[C@H](O)[C@@H]3O)[C@@H](O)[C@H]2O)c1
- H2O [water]: CHEBI:15377; formula H2O, charge 0; SMILES O
Right side:
- (2R)-2-amino-4-oxopentanoate [(R)-2-amino-4-oxopentanoic acid zwitterion]: CHEBI:134102; formula C5H9NO3, charge 0; SMILES CC(=O)C[C@@H]([NH3+])C(=O)[O-]
- NH4(+) [ammonium]: CHEBI:28938; formula H4N, charge 1; SMILES [NH4+]
- NADH [NADH(2−)]: CHEBI:57945; formula C21H27N7O14P2, charge -2; SMILES NC(=O)C1=CN([C@@H]2O[C@H](COP(=O)([O-])OP(=O)([O-])OC[C@H]3O[C@@H](n4cnc5c(N)ncnc54)[C@H](O)[C@@H]3O)[C@@H](O)[C@H]2O)C=CC1
- H(+) [hydron]: CHEBI:15378; formula H, charge 1; SMILES [H+]
Reaction SMILES (left to right): C[C@H]([NH3+])C[C@@H]([NH3+])C(=O)[O-].NC(=O)C1=CC=C[N+]([C@@H]2O[C@H](COP(=O)([O-])OP(=O)([O-])OC[C@H]3O[C@@H](N4C=NC5=C4N=CN=C5N)[C@H](O)[C@@H]3O)[C@@H](O)[C@H]2O)=C1.[H]O[H]>>CC(=O)C[C@@H]([NH3+])C(=O)[O-].[H][N+]([H])([H])[H].NC(=O)C1=CN([C@@H]2O[C@H](COP(=O)([O-])OP(=O)([O-])OC[C@H]3O[C@@H](N4C=NC5=C4N=CN=C5N)[C@H](O)[C@@H]3O)[C@@H](O)[C@H]2O)C=CC1.[H+]
Status: approved, chemically balanced.
Gene Ontology function: GO:0047530 2,4-diaminopentanoate dehydrogenase activity
Cross-references: MetaCyc 24-DIAMINOPENTANOATE-DEHYDROGENASE-RXN; MetaCyc RXN-18499; KEGG R04200
Comment: Published in: "Lysine metabolism by clostridia. XIIB 2,4-Diaminohexanoate dehydrogenase (2,4-diaminopentanoate dehydrogenase)." Stadtman, T.C. Adv. Enzymol. Relat. Areas Mol. Biol. 38 (1973) 441–445.
Specific form of: a secondary alkyl amine + NAD(+) + H2O = a ketone + NH4(+) + NADH + H(+) (RHEA:74175)

Enzymes curated in Swiss-Prot (3 proteins, 3 organisms):
- Acetoanaerobium sticklandii (strain ATCC 12662 / DSM 519 / JCM 1433 / CCUG 9281 / NCIMB 10654 / HF) (Clostridium sticklandii): ord, 2,4-diaminopentanoate dehydrogenase (E3PY99; experimental; PMID:4684685)
- Petrotoga mobilis (strain DSM 10674 / SJ95): Pmob_1166, Amine dehydrogenase (A9BHL2; experimental)
- Unknown prokaryotic organism: ord, 2,4-diaminopentanoate dehydrogenase (C1FW05; experimental; PMID:19251850)

Literature: PMID:4684685, PMID:4394942, PMID:19251850
